MicroRNA pathway in ESCs (embryonic stem cells)
The Key Role of MicroRNAs in Self-Renewal and Differentiation of Embryonic Stem Cells. Giuseppina Divisato, et al. Int J Mol Sci. 2020 Sep;21(17):6285. PMC7504502, F1

MicroRNA pathway in ESCs (embryonic stem cells). MiRNA genes can be organised in clusters as that of mir-290. Their biosynthesis starts in the nucleus when the RNA POL II generates a long primary transcript, with hairpin stem-loop structure, named pri-miRNA. The stem-loop cropping mediated by DROSHA/DGCR8 complex converts the pri-miRNA into a pre-miRNA, that reaches the cytoplasm through the EXPORTIN 5-mediated transport. Here, a processing of the pre-miRNA terminal loop by the endonuclease DICER generates a small miRNA duplex as intermediate. The mature miRNA strand is guided by RISC to bind the mRNA target, promoting its degradation/destabilization. MiRNAs orchestrate important functions as cell cycle regulation, self-renewal and differentiation of ESCs.

Automatic matches of the figure's words to Mus musculus gene names (unchecked): Dgcr8, Drosha, Mir292
